superpathway of thiamine diphosphate biosynthesis III (eukaryotes) (MetaCyc pathway)

8 reactions in ModelSEED biochemistry, ordered through shared intermediates.

1. ADP + 4-Amino-2-methyl-5-diphosphomethylpyrimidine => ATP + 4-Amino-5-phosphomethyl-2-methylpyrimidine
  ATP:4-amino-2-methyl-5-phosphomethylpyrimidine phosphotransferase, rxn03108; EC 2.7.4.7
2. S-Adenosyl-L-methionine + AIR => Formate + L-Methionine + 2 H+ + CO + 4-Amino-5-phosphomethyl-2-methylpyrimidine + 5'-Deoxyadenosine
  thiC (gene name), rxn20643; EC 4.1.99.17
3. NAD + Glycine + L-Cysteine => 3 H2O + L-Alanine + Nicotinamide + 2-carboxylate-4-methyl-5-beta-(ethyl adenosine 5-diphosphate) thiazole
  RXNQT-4300.c, rxn27029
4. H2O + 2-carboxylate-4-methyl-5-beta-(ethyl adenosine 5-diphosphate) thiazole => CO2 + AMP + H+ + 4-Methyl-5--2-phosphoethyl-thiazole
  RXNQT-4301.c, rxn27030
5. H+ + 4-Methyl-5--2-phosphoethyl-thiazole + 4-Amino-2-methyl-5-diphosphomethylpyrimidine <=> PPi + Thiamine phosphate
  2-methyl-4-amino-5-hydroxymethylpyrimidine-diphosphate:4-methyl-5-(2-phosphoethyl)-thiazole 2-methyl-4-aminopyridine-5-methenyltransferase, rxn02305; EC 2.5.1.3; dG'0 -1.1 +/- 0.0 kcal/mol (openTECR)
6. H2O + Thiamine phosphate => Phosphate + Thiamin
  thiamin monophosphate phosphohydrolase, rxn01539; EC 3.1.3.-, 3.1.3.100, 3.1.3.2
7. ATP + Thiamin <=> AMP + TPP
  ATP:thiamine diphosphotransferase, rxn00440; EC 2.7.6.2; dG'0 0.8 +/- 0.7 kcal/mol (eQuilibrator)
8. NAD + Glycine + PROT-CYS <=> 3 H2O + 3 H+ + Nicotinamide + 2-carboxylate-4-methyl-5-beta-(ethyl adenosine 5-diphosphate) thiazole + Thyroglobulin-aminoacrylates
  thiazole synthase (eucaryotic), rxn47854; EC 2.4.2.60

Classes: Thiamine Biosynthesis; Vitamin Biosynthesis; Cofactor, Prosthetic Group, Electron Carrier, and Vitamin Biosynthesis

Contains: 4-amino-2-methyl-5-diphosphomethylpyrimidine biosynthesis; thiamine diphosphate biosynthesis IV (eukaryotes); thiamine salvage III; thiazole biosynthesis III (eukaryotes)